Phlpp1 (MGI:MGI:2138327)
Organism: Mus musculus
Type: Gene Ontology causal activity model

Annotated activities:
- Phlpp1 acts causally upstream of or within entrainment of circadian clock [mutant phenotype: PMID 20080691]